Curated chemical-gene interactions, Comparative Toxicogenomics Database (part 61 of 72)
Organism: Homo sapiens

- [Air Pollutants results in increased abundance of the compound] which results in decreased expression of TSPAN31 mRNA (PMID 37586242)
- 2-methyl-2H-pyrazole-3-carboxylic acid (2-methyl-4-o-tolylazophenyl)amide inhibits the reaction [the compound results in decreased expression of TSPAN4 mRNA] (PMID 28655636)
- [Air Pollutants results in increased abundance of the compound analog] which results in decreased expression of TSPAN4 mRNA (PMID 38156290)
- [Air Pollutants results in increased abundance of the compound] which results in decreased expression of TSPAN4 mRNA (PMID 37586242, 38156290)
- [Air Pollutants results in increased abundance of the compound] which results in decreased expression of TSPAN5 mRNA (PMID 37586242)
- [Air Pollutants results in increased abundance of the compound] which results in decreased expression of TSPAN6 mRNA (PMID 37586242)
- [Air Pollutants results in increased abundance of the compound analog] which results in decreased expression of TSPAN9 mRNA (PMID 38156290)
- [[Gasoline co-treated with isobutyl alcohol] results in increased abundance of [the compound co-treated with Polycyclic Aromatic Hydrocarbons]] which results in decreased expression of TSPAN9 mRNA (PMID 29432896)
- [Air Pollutants results in increased abundance of the compound] which results in decreased expression of TSPO mRNA (PMID 37586242, 38156290)
- [[Gasoline co-treated with 1-Butanol] results in increased abundance of [the compound co-treated with Polycyclic Aromatic Hydrocarbons]] which results in increased expression of TSPO mRNA (PMID 29432896)
- [[Gasoline co-treated with Ethanol] results in increased abundance of [the compound co-treated with Polycyclic Aromatic Hydrocarbons]] which results in increased expression of TSPO mRNA (PMID 29432896)
- [[Gasoline co-treated with isobutyl alcohol] results in increased abundance of [the compound co-treated with Polycyclic Aromatic Hydrocarbons]] which results in increased expression of TSPO mRNA (PMID 29432896)
- [Gasoline results in increased abundance of [the compound co-treated with Polycyclic Aromatic Hydrocarbons]] which results in increased expression of TSPO mRNA (PMID 29432896)
- [Air Pollutants results in increased abundance of the compound] which results in decreased expression of TSPYL1 mRNA (PMID 37586242)
- [Air Pollutants results in increased abundance of the compound] which results in increased expression of TSPYL2 mRNA (PMID 38156290)
- [Air Pollutants results in increased abundance of the compound] which results in decreased expression of TSPYL4 mRNA (PMID 37586242)
- [Air Pollutants results in increased abundance of the compound] which results in decreased expression of TSPYL5 mRNA (PMID 37586242)
- [Air Pollutants results in increased abundance of the compound] which results in increased expression of TSSK1B mRNA (PMID 37586242)
- [Air Pollutants results in increased abundance of the compound] which results in increased expression of TSSK3 mRNA (PMID 38156290)
- [Air Pollutants results in increased abundance of the compound] which results in increased expression of TSSK6 mRNA (PMID 37586242)
- [Vehicle Emissions results in increased abundance of the compound] which affects the expression of TST mRNA (PMID 36877189)
- [Air Pollutants results in increased abundance of the compound] which results in decreased expression of TTC13 mRNA (PMID 37586242)
- [Vehicle Emissions results in increased abundance of the compound] which results in increased expression of TTC14 mRNA (PMID 36877189)
- [Air Pollutants results in increased abundance of the compound] which results in decreased expression of TTC19 mRNA (PMID 37586242)
- [Air Pollutants results in increased abundance of the compound analog] which results in decreased expression of TTC22 mRNA (PMID 38156290)
- [Air Pollutants results in increased abundance of the compound] which results in decreased expression of TTC28-AS1 mRNA (PMID 38156290)
- [Air Pollutants results in increased abundance of the compound] which results in decreased expression of TTC31 mRNA (PMID 37586242)
- [Air Pollutants results in increased abundance of the compound] which results in decreased expression of TTC32 mRNA (PMID 38156290)
- [Air Pollutants results in increased abundance of the compound] which results in decreased expression of TTC37 mRNA (PMID 37586242)
- [Air Pollutants results in increased abundance of the compound] which results in increased expression of TTC4 mRNA (PMID 38156290)
- [Air Pollutants results in increased abundance of the compound analog] which results in decreased expression of TTC7A mRNA (PMID 38156290)
- [Air Pollutants results in increased abundance of the compound] which results in decreased expression of TTC7A mRNA (PMID 38156290)
- [Air Pollutants results in increased abundance of the compound analog] which results in increased expression of TTC7B mRNA (PMID 38156290)
- [Air Pollutants results in increased abundance of the compound] which results in decreased expression of TTC7B mRNA (PMID 37586242)
- [Air Pollutants results in increased abundance of the compound] which results in increased expression of TTC7B mRNA (PMID 38156290)
- [Air Pollutants results in increased abundance of the compound] which results in decreased expression of TTC8 mRNA (PMID 37586242)
- [Vehicle Emissions results in increased abundance of the compound] which results in increased expression of TTC8 mRNA (PMID 36877189)
- [Air Pollutants results in increased abundance of the compound] which results in decreased expression of TTF1 mRNA (PMID 37586242)
- [Air Pollutants results in increased abundance of the compound] which results in decreased expression of TTF2 mRNA (PMID 37586242)
- [Air Pollutants results in increased abundance of the compound] which results in decreased expression of TTI2 mRNA (PMID 37586242)
- [Air Pollutants results in increased abundance of the compound] which results in decreased expression of TTK mRNA (PMID 37586242)
- [Air Pollutants results in increased abundance of the compound analog] which results in decreased expression of TTLL12 mRNA (PMID 38156290)
- [[Gasoline co-treated with 1-Butanol] results in increased abundance of [the compound co-treated with Polycyclic Aromatic Hydrocarbons]] which results in increased expression of TTLL12 mRNA (PMID 29432896)
- [Gasoline results in increased abundance of [the compound co-treated with Polycyclic Aromatic Hydrocarbons]] which results in increased expression of TTLL12 mRNA (PMID 29432896)
- [Air Pollutants results in increased abundance of the compound] which affects the methylation of TTLL8 gene (PMID 35835166)
- [Vehicle Emissions results in increased abundance of the compound] which results in increased expression of TTN mRNA (PMID 36877189)
- [Air Pollutants results in increased abundance of the compound] which results in decreased expression of TTPAL mRNA (PMID 37586242)
- [Vehicle Emissions results in increased abundance of the compound] which results in increased expression of TTPAL mRNA (PMID 36877189)
- [Air Pollutants results in increased abundance of the compound] which results in decreased expression of TTR mRNA (PMID 37586242)
- [Air Pollutants results in increased abundance of the compound] which results in increased expression of TTYH1 mRNA (PMID 37586242)
- [Air Pollutants results in increased abundance of the compound analog] which results in decreased expression of TUBA1A mRNA (PMID 38156290)
- [Air Pollutants results in increased abundance of the compound] which results in decreased expression of TUBA1A mRNA (PMID 37586242, 38156290)
- [Air Pollutants results in increased abundance of the compound] which results in decreased expression of TUBA1C mRNA (PMID 37586242)
- [Air Pollutants results in increased abundance of the compound] which results in decreased expression of TUBA4A mRNA (PMID 38156290)
- [Air Pollutants results in increased abundance of the compound] which results in decreased expression of TUBB mRNA (PMID 38156290)
- [Air Pollutants results in increased abundance of the compound] which results in decreased expression of TUBB1 mRNA (PMID 38200189)
- [Air Pollutants results in increased abundance of the compound] which results in decreased expression of TUBB2A mRNA (PMID 37586242)
- [[Gasoline co-treated with isobutyl alcohol] results in increased abundance of [the compound co-treated with Polycyclic Aromatic Hydrocarbons]] which results in increased expression of TUBB2A mRNA (PMID 29432896)
- [Air Pollutants results in increased abundance of the compound analog] which results in increased expression of TUBB2B mRNA (PMID 38156290)
- [Air Pollutants results in increased abundance of the compound] which results in increased expression of TUBB2B mRNA (PMID 38156290)
- [Gasoline results in increased abundance of [the compound co-treated with Polycyclic Aromatic Hydrocarbons]] which results in increased expression of TUBB2B mRNA (PMID 29432896)
- Acetylcysteine inhibits the reaction [the compound results in decreased expression of TUBB3 mRNA] (PMID 28153600)
- Glutathione inhibits the reaction [the compound results in decreased expression of TUBB3 mRNA] (PMID 28153600)
- [Air Pollutants results in increased abundance of the compound] which results in decreased expression of TUBB4B mRNA (PMID 38156290)
- [Air Pollutants results in increased abundance of the compound] which results in decreased expression of TUBB6 mRNA (PMID 37586242, 38156290)
- [[Gasoline co-treated with 1-Butanol] results in increased abundance of [the compound co-treated with Polycyclic Aromatic Hydrocarbons]] which results in increased expression of TUBB6 mRNA (PMID 29432896)
- [Air Pollutants results in increased abundance of the compound analog] which results in increased expression of TUBE1 mRNA (PMID 38156290)
- [Air Pollutants results in increased abundance of the compound] which results in decreased expression of TUBE1 mRNA (PMID 37586242)
- [Air Pollutants results in increased abundance of the compound] which results in increased expression of TUBE1 mRNA (PMID 38156290)
- [Air Pollutants results in increased abundance of the compound] which results in decreased expression of TUBG1 mRNA (PMID 37586242)
- [Vehicle Emissions results in increased abundance of the compound] which results in decreased expression of TUBGCP6 mRNA (PMID 36877189)
- [[Gasoline co-treated with 1-Butanol] results in increased abundance of [the compound co-treated with Polycyclic Aromatic Hydrocarbons]] which results in increased expression of TUFM mRNA (PMID 29432896)
- [Air Pollutants results in increased abundance of the compound analog] which results in increased expression of TUFT1 mRNA (PMID 38156290)
- [Air Pollutants results in increased abundance of the compound] which results in decreased expression of TUFT1 mRNA (PMID 37586242)
- [Air Pollutants results in increased abundance of the compound] which results in increased expression of TUFT1 mRNA (PMID 38156290)
- [Air Pollutants results in increased abundance of the compound] which results in increased expression of TULP1 mRNA (PMID 37586242)
- [Air Pollutants results in increased abundance of the compound] which results in decreased expression of TUSC1 mRNA (PMID 37586242)
- [Air Pollutants results in increased abundance of the compound] which results in increased expression of TUT4 mRNA (PMID 35653832)
- [Air Pollutants results in increased abundance of the compound] which results in decreased expression of TVP23B mRNA (PMID 37586242)
- [Air Pollutants results in increased abundance of the compound] which results in increased expression of TVP23B mRNA (PMID 38156290)
- [Air Pollutants results in increased abundance of the compound] which results in increased expression of TVP23C mRNA (PMID 38156290)
- 2-methyl-2H-pyrazole-3-carboxylic acid (2-methyl-4-o-tolylazophenyl)amide inhibits the reaction [the compound results in decreased expression of TWF1 mRNA] (PMID 28655636)
- [Air Pollutants results in increased abundance of the compound analog] which results in decreased expression of TWIST1 mRNA (PMID 38156290)
- [Air Pollutants results in increased abundance of the compound] which results in decreased expression of TWIST1 mRNA (PMID 37586242, 38156290)
- [[Gasoline co-treated with isobutyl alcohol] results in increased abundance of [the compound co-treated with Polycyclic Aromatic Hydrocarbons]] which results in decreased expression of TWIST1 mRNA (PMID 29432896)
- stattic inhibits the reaction [the compound results in increased expression of TWIST1 protein] (PMID 39259283)
- [Vehicle Emissions results in increased abundance of the compound] which results in increased expression of TWIST1 mRNA (PMID 30010986)
- [Air Pollutants results in increased abundance of the compound] which results in decreased expression of TWSG1 mRNA (PMID 37586242)
- 2-methyl-2H-pyrazole-3-carboxylic acid (2-methyl-4-o-tolylazophenyl)amide inhibits the reaction [the compound results in increased expression of TXLNGY mRNA] (PMID 28655636)
- [Air Pollutants results in increased abundance of the compound] which results in decreased expression of TXN mRNA (PMID 37586242)
- [[Gasoline co-treated with isobutyl alcohol] results in increased abundance of [the compound co-treated with Polycyclic Aromatic Hydrocarbons]] which results in decreased expression of TXN mRNA (PMID 29432896)
- sulforaphane metabolite promotes the reaction [[Tobacco Smoke Pollution co-treated with the compound] results in increased expression of TXN mRNA] (PMID 32387680)
- sulforaphane promotes the reaction [[Tobacco Smoke Pollution co-treated with the compound] results in increased expression of TXN mRNA] (PMID 32387680)
- [Tobacco Smoke Pollution co-treated with the compound] results in increased expression of TXN mRNA (PMID 32387680)
- [Vehicle Emissions results in increased abundance of the compound] which results in decreased expression of TXN2 mRNA (PMID 36877189)
- [Air Pollutants results in increased abundance of the compound] which results in increased expression of TXNDC12 mRNA (PMID 34015297)
- [Air Pollutants results in increased abundance of the compound] which affects the methylation of TXNDC15 gene (PMID 38723642)
- [Air Pollutants results in increased abundance of the compound] which results in decreased expression of TXNDC17 mRNA (PMID 37586242, 38156290)
- [Air Pollutants results in increased abundance of the compound] which results in decreased expression of TXNDC9 mRNA (PMID 37586242)
- [[Gasoline co-treated with 1-Butanol] results in increased abundance of [the compound co-treated with Polycyclic Aromatic Hydrocarbons]] which results in decreased expression of TXNIP mRNA (PMID 29432896)
- [[Gasoline co-treated with Ethanol] results in increased abundance of [the compound co-treated with Polycyclic Aromatic Hydrocarbons]] which results in increased expression of TXNIP mRNA (PMID 29432896)
- [[Gasoline co-treated with isobutyl alcohol] results in increased abundance of [the compound co-treated with Polycyclic Aromatic Hydrocarbons]] which results in decreased expression of TXNIP mRNA (PMID 29432896)
- [Gasoline results in increased abundance of [the compound co-treated with Polycyclic Aromatic Hydrocarbons]] which affects the expression of TXNIP mRNA (PMID 29432896)
- [Air Pollutants results in increased abundance of the compound analog] which results in increased expression of TXNRD1 mRNA (PMID 38156290)
- [Air Pollutants results in increased abundance of the compound] which results in increased expression of TXNRD1 mRNA (PMID 38156290)
- [[Gasoline co-treated with 1-Butanol] results in increased abundance of [the compound co-treated with Polycyclic Aromatic Hydrocarbons]] which results in increased expression of TXNRD1 mRNA (PMID 29432896)
- [[Gasoline co-treated with Ethanol] results in increased abundance of [the compound co-treated with Polycyclic Aromatic Hydrocarbons]] which results in increased expression of TXNRD1 mRNA (PMID 29432896)
- [Gasoline results in increased abundance of [the compound co-treated with Polycyclic Aromatic Hydrocarbons]] which results in increased expression of TXNRD1 mRNA (PMID 29432896)
- sulforaphane metabolite promotes the reaction [[Tobacco Smoke Pollution co-treated with the compound] results in increased expression of TXNRD1 mRNA] (PMID 32387680)
- sulforaphane promotes the reaction [[Tobacco Smoke Pollution co-treated with the compound] results in increased expression of TXNRD1 mRNA] (PMID 32387680)
- [Tobacco Smoke Pollution co-treated with the compound] results in increased expression of TXNRD1 mRNA (PMID 32387680)
- [Air Pollutants results in increased abundance of the compound] which results in decreased expression of TYMP mRNA (PMID 38156290)
- [Air Pollutants results in increased abundance of the compound] which results in decreased expression of TYMS mRNA (PMID 37586242)
- [[Vehicle Emissions results in decreased abundance of the compound] which co-treated with Allergens] results in increased expression of TYMS mRNA (PMID 38851342)
- [[Vehicle Emissions results in increased abundance of the compound] which co-treated with Allergens] results in increased expression of TYMS mRNA (PMID 38851342)
- the compound inhibits the reaction [Colforsin results in increased expression of TYR mRNA] (PMID 23700242)
- [Air Pollutants results in increased abundance of the compound] which results in decreased expression of TYROBP mRNA (PMID 38200189)
- the compound inhibits the reaction [Colforsin results in increased expression of TYRP1 mRNA] (PMID 23700242)
- [[Gasoline co-treated with 1-Butanol] results in increased abundance of [the compound co-treated with Polycyclic Aromatic Hydrocarbons]] which results in increased expression of TYSND1 mRNA (PMID 29432896)
- [[Gasoline co-treated with Ethanol] results in increased abundance of [the compound co-treated with Polycyclic Aromatic Hydrocarbons]] which results in decreased expression of TYW2 mRNA (PMID 29432896)
- [Air Pollutants results in increased abundance of the compound] which results in increased expression of U2AF1L4 mRNA (PMID 38156290)
- [Air Pollutants results in increased abundance of the compound] which results in increased expression of U2AF2 mRNA (PMID 37586242)
- [Air Pollutants results in increased abundance of the compound] which results in decreased expression of UAP1 mRNA (PMID 37586242)
- [Air Pollutants results in increased abundance of the compound] which results in increased expression of UAP1 mRNA (PMID 38156290)
- [Air Pollutants results in increased abundance of the compound] which results in decreased expression of UBA2 mRNA (PMID 37586242)
- [Air Pollutants results in increased abundance of the compound] which results in decreased expression of UBA3 mRNA (PMID 37586242)
- [Air Pollutants results in increased abundance of the compound] which results in decreased expression of UBA5 mRNA (PMID 37586242)
- [Air Pollutants results in increased abundance of the compound] which results in increased expression of UBA6-DT mRNA (PMID 38156290)
- [Air Pollutants results in increased abundance of the compound] which results in decreased expression of UBAC2 mRNA (PMID 37586242)
- [[Gasoline co-treated with 1-Butanol] results in increased abundance of [the compound co-treated with Polycyclic Aromatic Hydrocarbons]] which results in decreased expression of UBAC2 mRNA (PMID 29432896)
- [Air Pollutants results in increased abundance of the compound analog] which results in decreased expression of UBALD1 mRNA (PMID 38156290)
- [Air Pollutants results in increased abundance of the compound] which results in decreased expression of UBALD1 mRNA (PMID 38156290)
- [[Gasoline co-treated with Ethanol] results in increased abundance of [the compound co-treated with Polycyclic Aromatic Hydrocarbons]] which results in increased expression of UBALD1 mRNA (PMID 29432896)
- [[Gasoline co-treated with 1-Butanol] results in increased abundance of [the compound co-treated with Polycyclic Aromatic Hydrocarbons]] which results in increased expression of UBAP1 mRNA (PMID 29432896)
- oxidized-L-alpha-1-palmitoyl-2-arachidonoyl-sn-glycero-3-phosphorylcholine promotes the reaction [the compound affects the expression of UBAP1 mRNA] (PMID 17655762)
- the compound promotes the reaction [oxidized-L-alpha-1-palmitoyl-2-arachidonoyl-sn-glycero-3-phosphorylcholine affects the expression of UBAP1 mRNA] (PMID 17655762)
- [Vehicle Emissions results in increased abundance of the compound] which results in increased expression of UBAP1 mRNA (PMID 36877189)
- [Air Pollutants results in increased abundance of the compound] which results in increased expression of UBASH3A mRNA (PMID 37586242)
- [Air Pollutants results in increased abundance of the compound analog] which results in increased expression of UBASH3B mRNA (PMID 38156290)
- [Air Pollutants results in increased abundance of the compound] which results in increased expression of UBASH3B mRNA (PMID 38156290)
- [Air Pollutants results in increased abundance of the compound] which results in decreased expression of UBB mRNA (PMID 37586242)
- [Air Pollutants results in increased abundance of the compound] which results in increased expression of UBBP4 mRNA (PMID 38200189)
- [Air Pollutants results in increased abundance of the compound] which results in decreased expression of UBE2A mRNA (PMID 37586242)
- [Air Pollutants results in increased abundance of the compound] which results in decreased expression of UBE2B mRNA (PMID 37586242)
- [Air Pollutants results in increased abundance of the compound] which results in decreased expression of UBE2D1 mRNA (PMID 37586242)
- [[Gasoline co-treated with Ethanol] results in increased abundance of [the compound co-treated with Polycyclic Aromatic Hydrocarbons]] which results in decreased expression of UBE2D3 mRNA (PMID 29432896)
- [Air Pollutants results in increased abundance of the compound] which results in decreased expression of UBE2E1 mRNA (PMID 37586242)
- [Air Pollutants results in increased abundance of the compound] which results in decreased expression of UBE2E2 mRNA (PMID 37586242)
- UBE2E2 gene SNP affects the susceptibility to [Air Pollutants results in increased abundance of the compound] (PMID 27281273)
- [Air Pollutants results in increased abundance of the compound] which affects the methylation of UBE2E2-DT gene (PMID 35835166)
- [Air Pollutants results in increased abundance of the compound] which results in decreased expression of UBE2E3 mRNA (PMID 37586242)
- 2-methyl-2H-pyrazole-3-carboxylic acid (2-methyl-4-o-tolylazophenyl)amide inhibits the reaction [the compound results in increased expression of UBE2F mRNA] (PMID 28655636)
- [Vehicle Emissions results in increased abundance of the compound] which results in decreased expression of UBE2I mRNA (PMID 36877189)
- [[Gasoline co-treated with isobutyl alcohol] results in increased abundance of [the compound co-treated with Polycyclic Aromatic Hydrocarbons]] which results in decreased expression of UBE2J1 mRNA (PMID 29432896)
- oxidized-L-alpha-1-palmitoyl-2-arachidonoyl-sn-glycero-3-phosphorylcholine promotes the reaction [the compound affects the expression of UBE2L3 mRNA] (PMID 17655762)
- the compound promotes the reaction [oxidized-L-alpha-1-palmitoyl-2-arachidonoyl-sn-glycero-3-phosphorylcholine affects the expression of UBE2L3 mRNA] (PMID 17655762)
- [Air Pollutants results in increased abundance of the compound] which results in decreased expression of UBE2N mRNA (PMID 37586242)
- [[Gasoline co-treated with isobutyl alcohol] results in increased abundance of [the compound co-treated with Polycyclic Aromatic Hydrocarbons]] which results in decreased expression of UBE2N mRNA (PMID 29432896)
- [Air Pollutants results in increased abundance of the compound] which results in decreased expression of UBE2NL mRNA (PMID 37586242)
- [Air Pollutants results in increased abundance of the compound] which results in decreased expression of UBE2Q2 mRNA (PMID 37586242)
- [Air Pollutants results in increased abundance of the compound] which results in decreased expression of UBE2R2 mRNA (PMID 37586242)
- [Air Pollutants results in increased abundance of the compound] which results in decreased expression of UBE2T mRNA (PMID 37586242)
- 2-methyl-2H-pyrazole-3-carboxylic acid (2-methyl-4-o-tolylazophenyl)amide inhibits the reaction [the compound results in decreased expression of UBE2V1 mRNA] (PMID 28655636)
- [Air Pollutants results in increased abundance of the compound] which results in decreased expression of UBE2V2 mRNA (PMID 37586242)
- [Air Pollutants results in increased abundance of the compound] which affects the methylation of and affects the expression of UBE2W mRNA (PMID 33212358)
- [Air Pollutants results in increased abundance of the compound] which results in decreased expression of UBE4A mRNA (PMID 37586242)
- [Vehicle Emissions results in increased abundance of the compound] which results in increased expression of UBE4B mRNA (PMID 36877189)
- [Air Pollutants results in increased abundance of the compound] which results in decreased expression of UBFD1 mRNA (PMID 37586242)
- [Air Pollutants results in increased abundance of the compound] which results in decreased expression of UBL3 mRNA (PMID 37586242)
- [Air Pollutants results in increased abundance of the compound] which results in decreased expression of UBL4A mRNA (PMID 38200189)
- [[Gasoline co-treated with 1-Butanol] results in increased abundance of [the compound co-treated with Polycyclic Aromatic Hydrocarbons]] which results in decreased expression of UBL4A mRNA (PMID 29432896)
- 2-methyl-2H-pyrazole-3-carboxylic acid (2-methyl-4-o-tolylazophenyl)amide inhibits the reaction [the compound results in decreased expression of UBL7 mRNA] (PMID 28655636)
- [Air Pollutants results in increased abundance of the compound] which results in decreased expression of UBLCP1 mRNA (PMID 37586242)
- 2-methyl-2H-pyrazole-3-carboxylic acid (2-methyl-4-o-tolylazophenyl)amide inhibits the reaction [the compound results in decreased expression of UBN1 mRNA] (PMID 28655636)
- [Air Pollutants results in increased abundance of the compound] which results in decreased expression of UBP1 mRNA (PMID 37586242)
- [Air Pollutants results in increased abundance of the compound] which results in increased expression of UBQLN1 mRNA (PMID 34015297)
- UBQLN1 protein results in decreased susceptibility to the compound (PMID 28315615)
- [Air Pollutants results in increased abundance of the compound] which results in decreased expression of UBQLN1-AS1 mRNA (PMID 38156290)
- [Air Pollutants results in increased abundance of the compound] which results in decreased expression of UBQLN2 mRNA (PMID 37586242)
- [Air Pollutants results in increased abundance of the compound] which results in decreased expression of UBR1 mRNA (PMID 37586242)
- oxidized-L-alpha-1-palmitoyl-2-arachidonoyl-sn-glycero-3-phosphorylcholine promotes the reaction [the compound affects the expression of UBR4 mRNA] (PMID 17655762)
- the compound promotes the reaction [oxidized-L-alpha-1-palmitoyl-2-arachidonoyl-sn-glycero-3-phosphorylcholine affects the expression of UBR4 mRNA] (PMID 17655762)
- 2-methyl-2H-pyrazole-3-carboxylic acid (2-methyl-4-o-tolylazophenyl)amide inhibits the reaction [the compound results in decreased expression of UBR5-DT mRNA] (PMID 28655636)
- [Air Pollutants results in increased abundance of the compound] which results in decreased expression of UBR7 mRNA (PMID 37586242)
- [Air Pollutants results in increased abundance of the compound] which results in decreased expression of UBTD2 mRNA (PMID 37586242)
- [Air Pollutants results in increased abundance of the compound] which results in increased expression of UBXN1 mRNA (PMID 34015297)
- [Vehicle Emissions results in increased abundance of the compound] which results in decreased expression of UBXN1 mRNA (PMID 36877189)
- [Air Pollutants results in increased abundance of the compound analog] which results in decreased expression of UBXN11 mRNA (PMID 38156290)
- [Air Pollutants results in increased abundance of the compound] which results in increased expression of UBXN11 mRNA (PMID 37586242)
- [Air Pollutants results in increased abundance of the compound] which results in decreased expression of UBXN8 mRNA (PMID 37586242)
- [Air Pollutants results in increased abundance of the compound analog] which results in decreased expression of UCA1 mRNA (PMID 38156290)
- [Air Pollutants results in increased abundance of the compound] which results in decreased expression of UCA1 mRNA (PMID 38156290)
- [Air Pollutants results in increased abundance of the compound analog] which results in increased expression of UCHL1 mRNA (PMID 38156290)
- [Air Pollutants results in increased abundance of the compound] which results in increased expression of UCHL1 mRNA (PMID 38156290)
- [Air Pollutants results in increased abundance of the compound] which affects the methylation of UCN gene (PMID 38723642)
- [Air Pollutants results in increased abundance of the compound] which results in increased expression of UCN mRNA (PMID 37586242)
- [Air Pollutants results in increased abundance of the compound] which results in increased expression of UCN3 mRNA (PMID 37586242)
- [Air Pollutants results in increased abundance of the compound] which results in increased expression of UCP2 mRNA (PMID 37586242)
- [Air Pollutants results in increased abundance of the compound] which results in decreased expression of UEVLD mRNA (PMID 37586242)
- [Air Pollutants results in increased abundance of the compound] which results in increased expression of UFL1 mRNA (PMID 38156290)
- [Air Pollutants results in increased abundance of the compound] which results in decreased expression of UFSP2 mRNA (PMID 37586242)
- [Air Pollutants results in increased abundance of the compound] which results in decreased expression of UGCG mRNA (PMID 37586242, 38156290)
- [Air Pollutants results in increased abundance of the compound] which results in decreased expression of UGDH mRNA (PMID 37586242)

Compound: Particulate Matter (MeSH D052638)
